MNXR161578: Phospholipid: diacylglycerol acyltransferase (18:2(9Z,12Z)/16:0/16:1(9Z))

Reaction: 1,2-Diacyl-sn-glycerol(18:2(9Z,12Z)/16:0) (MNXM1091552) + Phosphatidylethanolamine(18:2(9Z,12Z)/16:1(9Z)) (MNXM1093890) = 1-18:2(9Z,12Z)-2-lysophosphatidylethanolamine (MNXM1091656) + Triacylglycerol (18:2(9Z,12Z)/16:0/16:1(9Z)) (MNXM1094222)
Not balanced or not checked.

The same reaction in each source database:
- BiGG PLDAGAT_LNA_PALM_HDE_PE_16_c (Phospholipid: diacylglycerol acyltransferase (18:2(9Z,12Z)/16:0/16:1(9Z))): 1-18:2(9Z,12Z)-2-lysophosphatidylethanolamine + Triacylglycerol (18:2(9Z,12Z)/16:0/16:1(9Z)) = 1,2-Diacyl-sn-glycerol(18:2(9Z,12Z)/16:0) + Phosphatidylethanolamine(18:2(9Z,12Z)/16:1(9Z))
